MNXR174084: poly-N-acetyllactosamine extension enzyme

Reaction: UDP + N-ACETYL-BETA-D-GLUCOSAMINYL-13-ETCETERA = UDP-N-acetyl-alpha-D-glucosamine + B-D-Gal-14-B-D-NAcGln-Glglycopeptides
Not balanced or not checked.
Compounds:
- UDP (MNXM1102128; chebi:58223), C9H11N2O12P2, charge -3, SMILES O=C1C=CN([C@@H]2O[C@H](COP(=O)([O-])OP(=O)([O-])[O-])[C@@H](O)[C@H]2O)C(=O)N1
- N-ACETYL-BETA-D-GLUCOSAMINYL-13-ETCETERA (MNXM730728; seedM:cpd27555), C22H37N2O16*, charge 0, SMILES [*]O[C@@H]1O[C@H](CO)[C@@H](O[C@@H]2O[C@H](CO)[C@H](O)[C@H](O[C@@H]3O[C@H](CO)[C@@H](O)[C@H](O)[C@H]3NC(C)=O)[C@H]2O)[C@H](O)[C@H]1NC(C)=O
- UDP-N-acetyl-alpha-D-glucosamine (MNXM1104529; chebi:57705), C17H25N3O17P2, charge -2, SMILES CC(=O)N[C@H]1[C@@H](OP(=O)([O-])OP(=O)([O-])OC[C@H]2O[C@@H](N3C=CC(=O)NC3=O)[C@H](O)[C@@H]2O)O[C@H](CO)[C@@H](O)[C@@H]1O
- B-D-Gal-14-B-D-NAcGln-Glglycopeptides (MNXM491698; seedM:cpd22406), C28H47N2O21*, charge 0, SMILES [*]O[C@H]1O[C@H](CO[C@@H]2O[C@H](CO)[C@@H](O[C@@H]3O[C@H](CO)[C@H](O)[C@H](O)[C@H]3O)[C@H](O)[C@H]2NC(C)=O)[C@H](O)[C@H](O[C@@H]2O[C@H](CO)[C@H](O)[C@H](O)[C@H]2O)[C@H]1NC(C)=O
EC numbers: 2.4.1.149 (N-acetyllactosaminide beta-1,3-N-acetylglucosaminyltransferase)

The same reaction in each source database:
- ModelSEED rxn17529 (poly-N-acetyllactosamine extension enzyme; 2.4.1.149-RXN.c; Galbeta1->4GlcNAc-R beta1->3 N-acetylglucosaminyltransferase; GnTE; N-acetyllactosamine beta(1-3)N-acetylglucosaminyltransferase; N-acetyllactosaminide beta-1,3-N-acetylglucosaminyltransferase; UDP-GlcNAc:GalR, beta-D-3-N-acetylglucosaminyltransferase; UDP-GlcNAc:Galbeta1->4GlcNAcbeta-Rbeta1->3-N-acetylglucosaminyltransferase; UDP-N-acetyl-D-glucosamine:beta-D-galactosyl-(1->4)-N-acetyl-D-glucosamine 3-beta-N-acetyl-D-glucosaminyltransferase; UDP-N-acetyl-D-glucosamine:beta-D-galactosyl-1,4-N-acetyl-D-glucosamine beta-1,3-acetyl-D-glucosaminyltransferase; uridine diphosphoacetylglucosamine-acetyllactosaminide beta1->3-acetylglucosaminyltransferase): UDP-N-acetylglucosamine + B-D-Gal-14-B-D-NAcGln-Glglycopeptides = UDP + H+ + N-ACETYL-BETA-D-GLUCOSAMINYL-13-ETCETERA
